MNXR199135: reaction in the MetaNetX namespace

Reaction: (R)-2-hydroxyglutarate (MNXM1094088) = 2-oxoglutarate (MNXM1368744)
Not balanced or not checked.
Compounds:
- (R)-2-hydroxyglutarate (MNXM1094088; chebi:15801), C5H6O5, charge -2, SMILES O=C([O-])CC[C@@H](O)C(=O)[O-]
- 2-oxoglutarate (MNXM1368744; chebi:16810), C5H4O5, charge -2, SMILES O=C([O-])CCC(=O)C(=O)[O-]
EC numbers: 1.1.-.-

The same reaction in each source database:
- KEGG R13036: (R)-2-Hydroxyglutarate <=> 2-Oxoglutarate
